Fosl1: innate immunity interactions
Curated in InnateDB. Organism: Mus musculus.

TRIP6 physically interacts with Fosl1 (physical interaction). pull down, PMID 18535250